Automatic matches of the figure's words to Homo sapiens gene names (unchecked): TLR2, MYD88, TLR4, TRAF6
Automatic matches of the figure's words to Mus musculus gene names (unchecked): Tlr2, Myd88, Tlr4, Cxcl10, Traf6

Caption: A simplified signaling of TLR2 and TLR4 response to SARS-CoV-2 infection. Induction of inflammatory cytokines and chemokines through TLR2 and TLR4 signaling pathway in response to SARS-CoV-2 infection has been indicated.
Paper: An Overview of Recent Insights into the Response of TLR to SARS-CoV-2 Infection and the Potential of TLR Agonists as SARS-CoV-2 Vaccine Adjuvants. Mohammad Enamul Hoque Kayesh, et al. Viruses. 2021 Nov;13(11):2302. PMC8622245, F1
Pathway figure: An Overview of Recent Insights into the Response of TLR to SARS-CoV-2 Infection and the Potential of TLR Agonists as SARS-CoV-2 Vaccine Adjuvants
